Curated chemical-gene interactions, Comparative Toxicogenomics Database (part 2 of 2)
Organism: Homo sapiens

- [IFNG protein co-treated with IL1A protein co-treated with TNF protein co-treated with lipopolysaccharide, Escherichia coli O111 B4] results in increased susceptibility to the compound (PMID 19362101)
- [Glycochenodeoxycholic Acid co-treated with Deoxycholic Acid co-treated with Chenodeoxycholic Acid co-treated with Glycodeoxycholic Acid co-treated with Glycocholic Acid co-treated with the compound] results in increased expression of IGFBP1 mRNA (PMID 33819548)
- [the compound co-treated with Glycochenodeoxycholic Acid co-treated with Deoxycholic Acid co-treated with Chenodeoxycholic Acid co-treated with Glycodeoxycholic Acid co-treated with Glycocholic Acid] results in increased expression of JUN mRNA (PMID 32152650)
- [the compound co-treated with Glycochenodeoxycholic Acid co-treated with Deoxycholic Acid co-treated with Chenodeoxycholic Acid co-treated with Glycodeoxycholic Acid co-treated with Glycocholic Acid] results in increased expression of JUND mRNA (PMID 32152650)
- the compound binds to and results in decreased activity of KCNH2 protein (PMID 24374264, 26821276)
- [Glycochenodeoxycholic Acid co-treated with Deoxycholic Acid co-treated with Chenodeoxycholic Acid co-treated with Glycodeoxycholic Acid co-treated with Glycocholic Acid co-treated with the compound] results in increased expression of KYNU mRNA (PMID 33819548)
- [Glycochenodeoxycholic Acid co-treated with Deoxycholic Acid co-treated with Chenodeoxycholic Acid co-treated with Glycodeoxycholic Acid co-treated with Glycocholic Acid co-treated with the compound] results in decreased expression of LBP mRNA (PMID 33819548)
- [Glycochenodeoxycholic Acid co-treated with Deoxycholic Acid co-treated with Chenodeoxycholic Acid co-treated with Glycodeoxycholic Acid co-treated with Glycocholic Acid co-treated with the compound] results in increased expression of LDLR mRNA (PMID 33819548)
- [Glycochenodeoxycholic Acid co-treated with Deoxycholic Acid co-treated with Chenodeoxycholic Acid co-treated with Glycodeoxycholic Acid co-treated with Glycocholic Acid co-treated with the compound] results in decreased expression of LIPC mRNA (PMID 33819548)
- [Glycochenodeoxycholic Acid co-treated with Deoxycholic Acid co-treated with Chenodeoxycholic Acid co-treated with Glycodeoxycholic Acid co-treated with Glycocholic Acid co-treated with the compound] results in increased expression of LY96 mRNA (PMID 33819548)
- [the compound co-treated with Glycochenodeoxycholic Acid co-treated with Deoxycholic Acid co-treated with Chenodeoxycholic Acid co-treated with Glycodeoxycholic Acid co-treated with Glycocholic Acid] results in decreased expression of MAF mRNA (PMID 32152650)
- [the compound co-treated with Glycochenodeoxycholic Acid co-treated with Deoxycholic Acid co-treated with Chenodeoxycholic Acid co-treated with Glycodeoxycholic Acid co-treated with Glycocholic Acid] results in increased expression of MAFF mRNA (PMID 32152650)
- [the compound co-treated with Glycochenodeoxycholic Acid co-treated with Deoxycholic Acid co-treated with Chenodeoxycholic Acid co-treated with Glycodeoxycholic Acid co-treated with Glycocholic Acid] results in increased expression of MAFG mRNA (PMID 32152650)
- [the compound co-treated with Glycochenodeoxycholic Acid co-treated with Deoxycholic Acid co-treated with Chenodeoxycholic Acid co-treated with Glycodeoxycholic Acid co-treated with Glycocholic Acid] results in increased expression of MAFK mRNA (PMID 32152650)
- [the compound co-treated with Glycochenodeoxycholic Acid co-treated with Deoxycholic Acid co-treated with Chenodeoxycholic Acid co-treated with Glycodeoxycholic Acid co-treated with Glycocholic Acid] results in increased expression of MAP1LC3B mRNA (PMID 32152650)
- the compound results in increased expression of and results in increased lipidation of MAP1LC3B protein (PMID 33609687)
- [the compound co-treated with Glycochenodeoxycholic Acid co-treated with Deoxycholic Acid co-treated with Chenodeoxycholic Acid co-treated with Glycodeoxycholic Acid co-treated with Glycocholic Acid] results in decreased expression of MAP2K6 mRNA (PMID 32152650)
- the compound results in increased phosphorylation of and results in increased activity of MAPK1 protein (PMID 27613715)
- the compound results in increased phosphorylation of and results in increased activity of MAPK3 protein (PMID 27613715)
- [the compound co-treated with Glycochenodeoxycholic Acid co-treated with Deoxycholic Acid co-treated with Chenodeoxycholic Acid co-treated with Glycodeoxycholic Acid co-treated with Glycocholic Acid] results in increased expression of MAPKAPK3 mRNA (PMID 32152650)
- [Glycochenodeoxycholic Acid co-treated with Deoxycholic Acid co-treated with Chenodeoxycholic Acid co-treated with Glycodeoxycholic Acid co-treated with Glycocholic Acid co-treated with the compound] results in decreased expression of MGST2 mRNA (PMID 33819548)
- [the compound co-treated with Glycochenodeoxycholic Acid co-treated with Deoxycholic Acid co-treated with Chenodeoxycholic Acid co-treated with Glycodeoxycholic Acid co-treated with Glycocholic Acid] results in decreased expression of MGST2 mRNA (PMID 32152650)
- [the compound co-treated with Glycochenodeoxycholic Acid co-treated with Deoxycholic Acid co-treated with Chenodeoxycholic Acid co-treated with Glycodeoxycholic Acid co-treated with Glycocholic Acid] results in increased expression of MLKL mRNA (PMID 32152650)
- [Glycochenodeoxycholic Acid co-treated with Deoxycholic Acid co-treated with Chenodeoxycholic Acid co-treated with Glycodeoxycholic Acid co-treated with Glycocholic Acid co-treated with the compound] results in decreased expression of MMUT mRNA (PMID 33819548)
- [Glycochenodeoxycholic Acid co-treated with Deoxycholic Acid co-treated with Chenodeoxycholic Acid co-treated with Glycodeoxycholic Acid co-treated with Glycocholic Acid co-treated with the compound] results in decreased expression of MTTP mRNA (PMID 33819548)
- [Glycochenodeoxycholic Acid co-treated with Deoxycholic Acid co-treated with Chenodeoxycholic Acid co-treated with Glycodeoxycholic Acid co-treated with Glycocholic Acid co-treated with the compound] results in increased expression of NFXL1 mRNA (PMID 33819548)
- [Glycochenodeoxycholic Acid co-treated with Deoxycholic Acid co-treated with Chenodeoxycholic Acid co-treated with Glycodeoxycholic Acid co-treated with Glycocholic Acid co-treated with the compound] results in increased expression of NR1H2 mRNA (PMID 33819548)
- [Glycochenodeoxycholic Acid co-treated with Deoxycholic Acid co-treated with Chenodeoxycholic Acid co-treated with Glycodeoxycholic Acid co-treated with Glycocholic Acid co-treated with the compound] results in decreased expression of NR1H3 mRNA (PMID 33819548)
- [the compound co-treated with Glycochenodeoxycholic Acid co-treated with Deoxycholic Acid co-treated with Chenodeoxycholic Acid co-treated with Glycodeoxycholic Acid co-treated with Glycocholic Acid] results in decreased expression of NR1H4 mRNA (PMID 32152650)
- [the compound co-treated with Glycochenodeoxycholic Acid co-treated with Deoxycholic Acid co-treated with Chenodeoxycholic Acid co-treated with Glycodeoxycholic Acid co-treated with Glycocholic Acid] results in decreased expression of NR1I3 mRNA (PMID 32152650)
- [Glycochenodeoxycholic Acid co-treated with Deoxycholic Acid co-treated with Chenodeoxycholic Acid co-treated with Glycodeoxycholic Acid co-treated with Glycocholic Acid co-treated with the compound] results in decreased expression of PAH mRNA (PMID 33819548)
- [the compound co-treated with Glycochenodeoxycholic Acid co-treated with Deoxycholic Acid co-treated with Chenodeoxycholic Acid co-treated with Glycodeoxycholic Acid co-treated with Glycocholic Acid] results in decreased expression of PIK3C2B mRNA (PMID 32152650)
- [the compound co-treated with Glycochenodeoxycholic Acid co-treated with Deoxycholic Acid co-treated with Chenodeoxycholic Acid co-treated with Glycodeoxycholic Acid co-treated with Glycocholic Acid] results in decreased expression of PIK3C2G mRNA (PMID 32152650)
- [the compound co-treated with Glycochenodeoxycholic Acid co-treated with Deoxycholic Acid co-treated with Chenodeoxycholic Acid co-treated with Glycodeoxycholic Acid co-treated with Glycocholic Acid] results in decreased expression of PIK3C3 mRNA (PMID 32152650)
- [the compound co-treated with Glycochenodeoxycholic Acid co-treated with Deoxycholic Acid co-treated with Chenodeoxycholic Acid co-treated with Glycodeoxycholic Acid co-treated with Glycocholic Acid] results in decreased expression of PIK3R1 mRNA (PMID 32152650)
- [Glycochenodeoxycholic Acid co-treated with Deoxycholic Acid co-treated with Chenodeoxycholic Acid co-treated with Glycodeoxycholic Acid co-treated with Glycocholic Acid co-treated with the compound] results in decreased expression of PPARA mRNA (PMID 33819548)
- [Glycochenodeoxycholic Acid co-treated with Deoxycholic Acid co-treated with Chenodeoxycholic Acid co-treated with Glycodeoxycholic Acid co-treated with Glycocholic Acid co-treated with the compound] results in decreased expression of PPP1R3C mRNA (PMID 33819548)
- [the compound co-treated with Glycochenodeoxycholic Acid co-treated with Deoxycholic Acid co-treated with Chenodeoxycholic Acid co-treated with Glycodeoxycholic Acid co-treated with Glycocholic Acid] results in increased expression of RALA mRNA (PMID 32152650)
- [the compound co-treated with Glycochenodeoxycholic Acid co-treated with Deoxycholic Acid co-treated with Chenodeoxycholic Acid co-treated with Glycodeoxycholic Acid co-treated with Glycocholic Acid] results in decreased expression of RAP1A mRNA (PMID 32152650)
- [Glycochenodeoxycholic Acid co-treated with Deoxycholic Acid co-treated with Chenodeoxycholic Acid co-treated with Glycodeoxycholic Acid co-treated with Glycocholic Acid co-treated with the compound] results in decreased expression of RDH16 mRNA (PMID 33819548)
- [Glycochenodeoxycholic Acid co-treated with Deoxycholic Acid co-treated with Chenodeoxycholic Acid co-treated with Glycodeoxycholic Acid co-treated with Glycocholic Acid co-treated with the compound] results in decreased expression of REEP5 mRNA (PMID 33819548)
- [the compound co-treated with Glycochenodeoxycholic Acid co-treated with Deoxycholic Acid co-treated with Chenodeoxycholic Acid co-treated with Glycodeoxycholic Acid co-treated with Glycocholic Acid] results in increased expression of RIPK1 mRNA (PMID 32152650)
- [the compound co-treated with Glycochenodeoxycholic Acid co-treated with Deoxycholic Acid co-treated with Chenodeoxycholic Acid co-treated with Glycodeoxycholic Acid co-treated with Glycocholic Acid] results in increased expression of RRAS2 mRNA (PMID 32152650)
- [the compound co-treated with Glycochenodeoxycholic Acid co-treated with Deoxycholic Acid co-treated with Chenodeoxycholic Acid co-treated with Glycodeoxycholic Acid co-treated with Glycocholic Acid] results in decreased expression of SCARB1 mRNA (PMID 32152650)
- [Glycochenodeoxycholic Acid co-treated with Deoxycholic Acid co-treated with Chenodeoxycholic Acid co-treated with Glycodeoxycholic Acid co-treated with Glycocholic Acid co-treated with the compound] results in decreased expression of SCD mRNA (PMID 33819548)
- [Glycochenodeoxycholic Acid co-treated with Deoxycholic Acid co-treated with Chenodeoxycholic Acid co-treated with Glycodeoxycholic Acid co-treated with Glycocholic Acid co-treated with the compound] results in decreased expression of SCP2 mRNA (PMID 33819548)
- [Glycochenodeoxycholic Acid co-treated with Deoxycholic Acid co-treated with Chenodeoxycholic Acid co-treated with Glycodeoxycholic Acid co-treated with Glycocholic Acid co-treated with the compound] results in decreased expression of SDC2 mRNA (PMID 33819548)
- [the compound co-treated with Glycochenodeoxycholic Acid co-treated with Deoxycholic Acid co-treated with Chenodeoxycholic Acid co-treated with Glycodeoxycholic Acid co-treated with Glycocholic Acid] results in increased expression of SERPINE1 mRNA (PMID 32152650)
- [the compound co-treated with Glycochenodeoxycholic Acid co-treated with Deoxycholic Acid co-treated with Chenodeoxycholic Acid co-treated with Glycodeoxycholic Acid co-treated with Glycocholic Acid] results in increased expression of SH3GLB1 mRNA (PMID 32152650)
- [the compound co-treated with Glycochenodeoxycholic Acid co-treated with Deoxycholic Acid co-treated with Chenodeoxycholic Acid co-treated with Glycodeoxycholic Acid co-treated with Glycocholic Acid] results in decreased expression of SLC10A1 mRNA (PMID 32152650)
- [Glycochenodeoxycholic Acid co-treated with Deoxycholic Acid co-treated with Chenodeoxycholic Acid co-treated with Glycodeoxycholic Acid co-treated with Glycocholic Acid co-treated with the compound] results in increased expression of SLC10A7 mRNA (PMID 33819548)
- [Glycochenodeoxycholic Acid co-treated with Deoxycholic Acid co-treated with Chenodeoxycholic Acid co-treated with Glycodeoxycholic Acid co-treated with Glycocholic Acid co-treated with the compound] results in decreased expression of SLC22A1 mRNA (PMID 33819548)
- the compound inhibits the reaction [SLC22A2 protein results in increased uptake of 4-(4-dimethylaminostyryl)-1-methylpyridinium] (PMID 21599003)
- [Glycochenodeoxycholic Acid co-treated with Deoxycholic Acid co-treated with Chenodeoxycholic Acid co-treated with Glycodeoxycholic Acid co-treated with Glycocholic Acid co-treated with the compound] results in increased expression of SLC35B1 mRNA (PMID 33819548)
- [the compound co-treated with Glycochenodeoxycholic Acid co-treated with Deoxycholic Acid co-treated with Chenodeoxycholic Acid co-treated with Glycodeoxycholic Acid co-treated with Glycocholic Acid] results in increased expression of SLC51B mRNA (PMID 32152650)
- [Glycochenodeoxycholic Acid co-treated with Deoxycholic Acid co-treated with Chenodeoxycholic Acid co-treated with Glycodeoxycholic Acid co-treated with Glycocholic Acid co-treated with the compound] results in decreased expression of SLCO1B1 mRNA (PMID 33819548)
- [the compound co-treated with Glycochenodeoxycholic Acid co-treated with Deoxycholic Acid co-treated with Chenodeoxycholic Acid co-treated with Glycodeoxycholic Acid co-treated with Glycocholic Acid] results in decreased expression of SLCO1B1 mRNA (PMID 32152650)
- [the compound co-treated with Glycochenodeoxycholic Acid co-treated with Deoxycholic Acid co-treated with Chenodeoxycholic Acid co-treated with Glycodeoxycholic Acid co-treated with Glycocholic Acid] results in increased expression of SOD2 mRNA (PMID 32152650)
- [Glycochenodeoxycholic Acid co-treated with Deoxycholic Acid co-treated with Chenodeoxycholic Acid co-treated with Glycodeoxycholic Acid co-treated with Glycocholic Acid co-treated with the compound] results in decreased expression of SORL1 mRNA (PMID 33819548)
- [the compound co-treated with Glycochenodeoxycholic Acid co-treated with Deoxycholic Acid co-treated with Chenodeoxycholic Acid co-treated with Glycodeoxycholic Acid co-treated with Glycocholic Acid] results in increased expression of SQSTM1 mRNA (PMID 32152650)
- [Glycochenodeoxycholic Acid co-treated with Deoxycholic Acid co-treated with Chenodeoxycholic Acid co-treated with Glycodeoxycholic Acid co-treated with Glycocholic Acid co-treated with the compound] results in decreased expression of SREBF1 mRNA (PMID 33819548)
- [Glycochenodeoxycholic Acid co-treated with Deoxycholic Acid co-treated with Chenodeoxycholic Acid co-treated with Glycodeoxycholic Acid co-treated with Glycocholic Acid co-treated with the compound] results in increased expression of SRP72 mRNA (PMID 33819548)
- [the compound co-treated with Glycochenodeoxycholic Acid co-treated with Deoxycholic Acid co-treated with Chenodeoxycholic Acid co-treated with Glycodeoxycholic Acid co-treated with Glycocholic Acid] results in decreased expression of SULT2A1 mRNA (PMID 32152650)
- [Glycochenodeoxycholic Acid co-treated with Deoxycholic Acid co-treated with Chenodeoxycholic Acid co-treated with Glycodeoxycholic Acid co-treated with Glycocholic Acid co-treated with the compound] results in increased expression of TFPI mRNA (PMID 33819548)
- [Glycochenodeoxycholic Acid co-treated with Deoxycholic Acid co-treated with Chenodeoxycholic Acid co-treated with Glycodeoxycholic Acid co-treated with Glycocholic Acid co-treated with the compound] results in decreased expression of TJP2 mRNA (PMID 33819548)
- [Glycochenodeoxycholic Acid co-treated with Deoxycholic Acid co-treated with Chenodeoxycholic Acid co-treated with Glycodeoxycholic Acid co-treated with Glycocholic Acid co-treated with the compound] results in increased expression of TLR4 mRNA (PMID 33819548)
- [Glycochenodeoxycholic Acid co-treated with Deoxycholic Acid co-treated with Chenodeoxycholic Acid co-treated with Glycodeoxycholic Acid co-treated with Glycocholic Acid co-treated with the compound] results in increased expression of TNFRSF10A mRNA (PMID 33819548)
- [Glycochenodeoxycholic Acid co-treated with Deoxycholic Acid co-treated with Chenodeoxycholic Acid co-treated with Glycodeoxycholic Acid co-treated with Glycocholic Acid co-treated with the compound] results in decreased expression of TNFSF10 mRNA (PMID 33819548)
- [Glycochenodeoxycholic Acid co-treated with Deoxycholic Acid co-treated with Chenodeoxycholic Acid co-treated with Glycodeoxycholic Acid co-treated with Glycocholic Acid co-treated with the compound] results in increased expression of TNFSF11 mRNA (PMID 33819548)
- [Glycochenodeoxycholic Acid co-treated with Deoxycholic Acid co-treated with Chenodeoxycholic Acid co-treated with Glycodeoxycholic Acid co-treated with Glycocholic Acid co-treated with the compound] results in increased expression of UBA5 mRNA (PMID 33819548)
- [Glycochenodeoxycholic Acid co-treated with Deoxycholic Acid co-treated with Chenodeoxycholic Acid co-treated with Glycodeoxycholic Acid co-treated with Glycocholic Acid co-treated with the compound] results in decreased expression of UGT2B15 mRNA (PMID 33819548)
- [the compound co-treated with Glycochenodeoxycholic Acid co-treated with Deoxycholic Acid co-treated with Chenodeoxycholic Acid co-treated with Glycodeoxycholic Acid co-treated with Glycocholic Acid] results in decreased expression of UGT2B4 mRNA (PMID 32152650)

Effects on cell and tissue processes:
- the compound results in increased action potential, in Stem Cells, Myocytes, Cardiac (PMID 26821276)
- the compound results in decreased ATP biosynthetic process, in Hep G2 Cells (PMID 29407385)
- the compound results in decreased ATP biosynthetic process, in Hepatocytes, Cell Line, Tumor (PMID 29407385)
- the compound affects the reaction [[[Glycochenodeoxycholic Acid co-treated with Deoxycholic Acid co-treated with Chenodeoxycholic Acid co-treated with Glycodeoxycholic Acid co-treated with Glycocholic Acid] affects bile acid metabolic process] which affects the abundance of Chenodeoxycholic Acid], in Hepatocytes, Cell Line (PMID 32152650)
- the compound affects the reaction [[[Glycochenodeoxycholic Acid co-treated with Deoxycholic Acid co-treated with Chenodeoxycholic Acid co-treated with Glycodeoxycholic Acid co-treated with Glycocholic Acid] affects bile acid metabolic process] which affects the abundance of Deoxycholic Acid], in Hepatocytes, Cell Line (PMID 32152650)
- the compound affects the reaction [[[Glycochenodeoxycholic Acid co-treated with Deoxycholic Acid co-treated with Chenodeoxycholic Acid co-treated with Glycodeoxycholic Acid co-treated with Glycocholic Acid] affects bile acid metabolic process] which affects the abundance of Glycochenodeoxycholic Acid], in Hepatocytes, Cell Line (PMID 32152650)
- the compound affects the reaction [[[Glycochenodeoxycholic Acid co-treated with Deoxycholic Acid co-treated with Chenodeoxycholic Acid co-treated with Glycodeoxycholic Acid co-treated with Glycocholic Acid] affects bile acid metabolic process] which affects the abundance of Glycodeoxycholic Acid], in Hepatocytes, Cell Line (PMID 32152650)
- 2-(2-chloro-4-iodophenylamino)-N-cyclopropylmethoxy-3,4-difluorobenzamide inhibits the reaction [the compound results in increased cell death], in Hep G2 Cells (PMID 27613715)
- 4-phenylbutyric acid inhibits the reaction [the compound results in increased cell death], in Hep G2 Cells (PMID 27613715)
- ATF4 affects the reaction [the compound results in increased cell death], in Hep G2 Cells (PMID 27613715)
- CYP3A4 inhibits the reaction [the compound results in increased cell death], in Hep G2 Cells (PMID 27613715)
- the compound results in increased cell death, in Hep G2 Cells (PMID 27613715, 28733206)
- salubrinal inhibits the reaction [the compound results in increased cell death], in Hep G2 Cells (PMID 27613715)
- [TNF protein co-treated with IFNG protein co-treated with IL1A protein co-treated with IL6 protein co-treated with Lipopolysaccharides] promotes the reaction [the compound results in increased cell death], in Hep G2 Cells (PMID 28733206)
- the compound affects cell population proliferation, in Hep G2 Cells (PMID 27288927)
- the compound results in decreased cell population proliferation, in Hep G2 Cells (PMID 24189122)
- the compound results in decreased cellular metabolic process, in Hep G2 Cells (PMID 33609687)
- 4-phenylbutyric acid inhibits the reaction [the compound results in increased endoplasmic reticulum unfolded protein response], in Hep G2 Cells (PMID 27613715)
- ATF4 affects the reaction [the compound results in increased endoplasmic reticulum unfolded protein response], in Hep G2 Cells (PMID 27613715)
- the compound results in increased endoplasmic reticulum unfolded protein response, in Hep G2 Cells (PMID 27613715)
- salubrinal inhibits the reaction [the compound results in increased endoplasmic reticulum unfolded protein response], in Hep G2 Cells (PMID 27613715)
- the compound affects glutathione metabolic process, in Hepatocytes, Cell Line, Tumor (PMID 26921665)
- [the compound affects glutathione metabolic process] which results in decreased abundance of Glutathione, in Hepatocytes, Cell Line, Tumor (PMID 26921665)
- [the compound co-treated with Glucose deficiency co-treated with Galactose] results in decreased mitochondrial ATP synthesis coupled electron transport, in Hep G2 Cells (PMID 25746382)
- [the compound binds to and results in decreased activity of KCNH2 protein] which affects negative regulation of potassium ion transmembrane transport, in HEK293 Cells (PMID 24374264)
- the compound results in decreased positive regulation of ATP biosynthetic process, in Hepatocytes, Cell Line, Tumor (PMID 26921665)
- the compound results in increased positive regulation of cell death, in Hep G2 Cells (PMID 25860621)
- the compound results in increased positive regulation of ERK1 and ERK2 cascade, in Hep G2 Cells (PMID 27613715)
- the compound results in increased positive regulation of glycolytic process, in Hep G2 Cells (PMID 25746382)
- the compound results in increased positive regulation of JNK cascade, in Hep G2 Cells (PMID 27613715)
- the compound results in decreased positive regulation of mitochondrial membrane potential, in Hepatocytes, Cell Line, Tumor (PMID 26921665)
- the compound results in decreased positive regulation of oxidative phosphorylation, in Hep G2 Cells (PMID 25746382)
- the compound results in increased positive regulation of p38MAPK cascade, in Hep G2 Cells (PMID 27613715)
- the compound results in increased positive regulation of reactive oxygen species biosynthetic process, in Hepatocytes, Cell Line, Tumor (PMID 26921665)
- the compound results in decreased protein secretion, in Hep G2 Cells (PMID 27613715)
- the compound results in increased reactive oxygen species metabolic process, in Hep G2 Cells (PMID 24189122)
- the compound affects regulation of mitochondrial membrane potential, in Hepatocytes, Cells, Cultured (PMID 24189122)
- the compound affects regulation of mitochondrial membrane potential, in Hep G2 Cells (PMID 27288927)
- the compound results in increased superoxide anion generation, in Hep G2 Cells (PMID 27288927)

Compound: nefazodone (MeSH C051752)
